N1a-N1x:*-C5x:C5a-C5x; N1a-N1x:*-C5x:C5a-C5x
KEGG reaction class RC02131 (atom-type changes at the reaction centre, the different atoms and the matched atoms)

Substrate-product pairs
* Urea / 5-Methylbarbiturate

Reactions
* 5-Methylbarbiturate + 2 H2O <=> Methylmalonate + Urea (R03870)
